Arabidopsis thaliana: enzymatic reactions outside pathways, EC 1.5

Source: AraCyc

Reactions:
- H2O + NAD+ + L-saccharopine <=> 2-oxoglutarate + L-lysine + NADH + H+ (EC 1.5.1.7; 1.5.1.7-RXN)
   enzyme: lysine-ketoglutarate reductase, encoded by AT4G33150.1; evidence: experimental, PMID 10998364
- N1-acetylspermidine + oxygen + H2O => putrescine + 3-acetamidopropanal + hydrogen peroxide (EC 1.5.3.13, 1.5.3.17; RXN-12091)
   enzyme: N1-acetylpolyamine oxidase, encoded by PAO1 (AT5G13700.1), PAO4 (AT1G65840.1), AT4G29720.1, PAO3 (AT3G59050.1), AT2G43020.1; evidence: computational
- L-proline + an oxidized electron acceptor <=> (S)-1-pyrroline-5-carboxylate + a reduced electron acceptor (EC 1.5.99.8; RXN-7181)
   enzyme: proline dehydrogenase, encoded by AT3G30775.1; evidence: experimental, PMID 8776899
   enzyme: proline dehydrogenase, encoded by AT5G38710.1
- 2 trans-4-hydroxy-L-proline + oxygen => 2 H+ + 2 (3R,5S)-1-pyrroline-3-hydroxy-5-carboxylate + 2 H2O (EC 1.5.99; HYDROXYPRODEHYDROG-RXN)
   enzyme: hydroxyproline oxidase, encoded by AT5G38710.1; evidence: computational
   enzyme: proline dehydrogenase, encoded by AT3G30775.1; evidence: computational, experimental, PMID 8776899
- carboxyspermidine + H2O + NADP+ <=> L-aspartate-semialdehyde + putrescine + NADPH + H+ (EC 1.5.1.43; RXN-11566)
   enzyme: carboxyspermidine synthase, encoded by AT1G50450.1; evidence: computational
- carboxynorspermidine + NADP+ + H2O <=> L-aspartate-semialdehyde + propane-1,3-diamine + NADPH + H+ (EC 1.5.1.43; RXN-11565)
   enzyme: carboxynorspermidine synthase, encoded by AT1G50450.1; evidence: computational
- N6-dimethylallyladenine + an oxidized electron acceptor + H2O <=> 3-methyl-2-butenal + a reduced electron acceptor + adenine (EC 1.5.99.12; 1.5.99.12-RXN)
   enzyme: Cytokinin dehydrogenase, encoded by AT2G41510.2; evidence: computational
   enzyme: cytokinin dehydrogenase, encoded by CKX3 (AT5G56970.1), CKX2 (AT2G19500.1), CKX1 (AT2G41510.1); evidence: computational
   enzyme: cytokinin oxidase, encoded by AT1G75450.1, CKX6 (AT3G63440.1)
   enzyme: cytokinin dehydrogenase, encoded by AT5G21482.1; evidence: author statement, PMID 14555694
   enzyme: cytokinin oxidase/dehydrogenase, encoded by CKX4 (AT4G29740.2)
- oxygen + H2O + sarcosine => hydrogen peroxide + formaldehyde + glycine (EC 1.5.3.1; SARCOX-RXN)
   enzyme: sarcosine oxidase, encoded by AT2G24580.1; evidence: computational, experimental, PMID 14766747
- N1-acetylspermine + oxygen + H2O => spermidine + 3-acetamidopropanal + hydrogen peroxide (EC 1.5.3.17; RXN-12090)
   enzyme: non-specific polyamine oxidase, encoded by PAO4 (AT1G65840.1), PAO1 (AT5G13700.1), AT4G29720.1, AT2G43020.1, PAO3 (AT3G59050.1); evidence: computational
- a reduced electron-transfer flavoprotein + a ubiquinone <=> an oxidized electron-transfer flavoprotein + an ubiquinol + H+ (EC 1.5.5.1; 1.5.5.1-RXN)
   enzyme: electron-transferring-flavoprotein dehydrogenase<p, encoded by AT2G43400.1; evidence: computational
- (S)-1-pyrroline-5-carboxylate + NAD(P)+ + H2O <=> L-glutamate + NAD(P)H + H+ (EC 1.5.1.12; RXN-7183)
   enzyme: 1-pyrroline-5-carboxylate dehydrogenase, encoded by AT5G62530.1; located in mitochondrion; evidence: experimental, PMID 11532180, 15548746
- oxygen + H2O + N1-acetylspermine => 3-aminopropanal + N1-acetylspermidine + hydrogen peroxide (EC 1.5.3.16; POLYAMINE-OXIDASE-RXN)
   enzyme: polyamine oxidase, encoded by PAO1 (AT5G13700.1); evidence: experimental, PMID 16778015
   enzyme: polyamine oxidase, encoded by PAO3 (AT3G59050.1); evidence: experimental, PMID 18583528
   enzyme: N1-acetylspermine oxidase, encoded by PAO1 (AT5G13700.1); cofactors: FAD; Km N1-acetylspermine 200 µM; evidence: experimental, PMID 16778015
- NAD(P)+ + thiomorpholine-3-carboxylate <=> NAD(P)H + 3,4-dehydrothiomorpholine-3-carboxylate + 2 H+ (EC 1.5.1.25; 1.5.1.25-RXN)
   enzyme: thiomorpholine-carboxylate dehydrogenase, encoded by AT5G52810.1; evidence: computational
- reduced riboflavin + NADP+ <=> 2 H+ + riboflavin + NADPH (EC 1.5.1.30; NADPH-DEHYDROGENASE-FLAVIN-RXN)
   enzyme: flavin reductase (NADPH), encoded by AT3G24710.1, AT3G02280.1; evidence: computational
- norspermine + oxygen + H2O => norspermidine + 3-aminopropanal + hydrogen peroxide (EC 1.5.3.16; RXN-10464)
   enzyme: norspermine oxidase, encoded by PAO1 (AT5G13700.1); cofactors: FAD; Km norspermine 90 µM; evidence: experimental, PMID 16778015
   enzyme: spermine oxidase, encoded by PAO1 (AT5G13700.1); evidence: computational
